Cancer Metabolism: The Role of ROS in DNA Damage and Induction of Apoptosis in Cancer Cells
Cancer Metabolism: The Role of ROS in DNA Damage and Induction of Apoptosis in Cancer Cells. Yongxia Zhao, et al. Metabolites. 2023 Jul;13(7):796. PMC10383295, F3

Levels of toxicity in the ROS-induced apoptosis of cancer cells. Toxic levels of ROS can cause irreversible DNA damage and promote a variety of apoptosis signaling pathways, such as the mitochondrial apoptosis signaling pathway, endoplasmic reticulum apoptosis signaling pathway, and a variety of pro-apoptotic signaling pathways, thus inducing cancer cell apoptosis. Abbreviations: Akt, protein kinase B; Apaf-1, apoptotic protease activating factor 1; Bad, pro-apoptotic protein; Bcl-2, B-cell lymphoma-2; Bax, BCL2-associated X-protein; Bid, BH3-interacting domain death agonist; CD8+ T cell, cytotoxic T lymphocytes; Cyt C, cytochrome C; CRT, calreticulin; Caspase-3, cysteinyl aspartate specific proteinase 3; Caspase-6, cysteinyl aspartate specific proteinase 6; Caspase-7, cysteinyl aspartate specific proteinase 7; Caspase-9, cysteinyl aspartate specific proteinase 9; CHOP, C/EBP-homologous protein; COX1, cyclooxygenase-1; DLC1, deleted in liver cancer-1 gene; DYRK1A, dual specificity tyrosine phosphorylation kinase 1a; EGFR, epidermal growth factor receptor; ERS, endoplasmic reticulum stress; FADD, Fas-associated protein with death domain; HMGB1, high mobility group box; HSP70, heat shock proteins 70; HSP90, heat shock proteins 90; MAPK, mitogen activated protein kinase; mTOR, mammalian target of rapamycin; P-p38, phosphorylated P38 protein; P-ERK, phosphorylated extracellular regulated protein kinases; P-JNK, phosphorylated c-Jun N-terminal kinase; P-BRCA1, phosphorylated breast cancer susceptibility genes; PI3K, phosphoinositide 3-kinase; P70S6K, p70 ribosomal protein kinase S6; PGC-1α, peroxisome proliferator-activated receptor-gamma-coactivator-1alpha; PGC-1β, peroxisome proliferator-activated receptor-gamma-coactivator-1beta; RAD51, RAD51 family of genes; ROS, reactive oxygen species; SOD1, superoxide dismutase-1; SOD2, superoxide dismutase-2; tBid, truncated Bid; TNF-α, tumor necrosis factor alpha; TNFR1, tumor necrosis factor receptor 1; TRAIL, tumor necrosis factor-related apoptosis-inducing ligand; TRADD, tumor necrosis factor receptor 1-associated death domain; UPR, unfolded protein response; γH2AX, phosphorylated histone H2AX.

Possible Homo sapiens genes, matched automatically to the figure's text: TH, MTOR, BRCA1, BAD, FADD, TRADD, BAX, SOD2, BID
